Polyribonucleotides
Homo sapiens, Comparative Toxicogenomics Database, MeSH D011131

Polyribonucleotides results in decreased expression of mRNA:
- MIR17 (PMID 34537908)
- MIR21 (PMID 34524572)

Polyribonucleotides analog results in decreased expression of mRNA:
- MIR200A (PMID 33069761)

Polyribonucleotides analog results in increased expression of mRNA:
- MIR200A (PMID 33069761)

Polyribonucleotides results in increased activity of mRNA:
- MIR708 (PMID 34652879)

Interactions in context:
- [Polyribonucleotides results in increased expression of MIR337 mRNA] inhibits the reaction [IL1B protein results in decreased expression of BAX protein] (PMID 34697729)
- SKP2 protein promotes the reaction [[Polyribonucleotides results in increased expression of MIR337 mRNA] inhibits the reaction [IL1B protein results in decreased expression of BAX protein]] (PMID 34697729)
- [Polyribonucleotides results in increased expression of MIR337 mRNA] inhibits the reaction [IL1B protein results in increased expression of BCL2 protein] (PMID 34697729)
- SKP2 protein promotes the reaction [[Polyribonucleotides results in increased expression of MIR337 mRNA] inhibits the reaction [IL1B protein results in increased expression of BCL2 protein]] (PMID 34697729)
- [Polyribonucleotides results in decreased expression of MIR21 mRNA] inhibits the reaction [Tobacco Smoke Pollution results in increased expression of BECN1 protein] (PMID 34524572)
- [Polyribonucleotides results in decreased expression of MIR21 mRNA] inhibits the reaction [Tobacco Smoke Pollution results in increased cleavage of CASP3 protein] (PMID 34524572)
- [Polyribonucleotides results in increased expression of MIR337 mRNA] inhibits the reaction [IL1B protein results in decreased expression of CASP3 protein modified form] (PMID 34697729)
- SKP2 protein promotes the reaction [[Polyribonucleotides results in increased expression of MIR337 mRNA] inhibits the reaction [IL1B protein results in decreased expression of CASP3 protein modified form]] (PMID 34697729)
- [Polyribonucleotides results in decreased expression of MIR17 mRNA] inhibits the reaction [Dexamethasone results in decreased expression of CDKN1B mRNA] (PMID 34537908)
- [Polyribonucleotides results in decreased expression of MIR17 mRNA] inhibits the reaction [Dexamethasone results in decreased expression of CDKN1B protein] (PMID 34537908)
- [Polyribonucleotides results in decreased expression of MIR17 mRNA] which results in increased expression of CDKN1B mRNA (PMID 34537908)
- [Polyribonucleotides results in decreased expression of MIR17 mRNA] which results in increased expression of CDKN1B protein (PMID 34537908)
- [Pam(3)CSK(4) peptide co-treated with Antigens, Bacterial co-treated with Poly I-C co-treated with Lipopolysaccharides co-treated with FSL-1 lipoprotein, synthetic co-treated with Imiquimod co-treated with Polyribonucleotides co-treated with ProMune] results in increased expression of CXCL10 protein (PMID 28655636)
- Particulate Matter inhibits the reaction [[Pam(3)CSK(4) peptide co-treated with Antigens, Bacterial co-treated with Poly I-C co-treated with Lipopolysaccharides co-treated with FSL-1 lipoprotein, synthetic co-treated with Imiquimod co-treated with Polyribonucleotides co-treated with ProMune] results in increased expression of CXCL10 protein] (PMID 28655636)
- Vehicle Emissions inhibits the reaction [[Pam(3)CSK(4) peptide co-treated with Antigens, Bacterial co-treated with Poly I-C co-treated with Lipopolysaccharides co-treated with FSL-1 lipoprotein, synthetic co-treated with Imiquimod co-treated with Polyribonucleotides co-treated with ProMune] results in increased expression of CXCL10 protein] (PMID 28655636)
- [Polyribonucleotides analog results in decreased expression of MIR200A mRNA] which results in increased expression of CXCL14 mRNA (PMID 33069761)
- [Polyribonucleotides analog results in increased expression of MIR200A mRNA] which results in decreased expression of CXCL14 mRNA (PMID 33069761)
- [Polyribonucleotides results in increased expression of MIR337 mRNA] inhibits the reaction [IL1B protein results in increased expression of CXCL8 protein] (PMID 34697729)
- SKP2 protein promotes the reaction [[Polyribonucleotides results in increased expression of MIR337 mRNA] inhibits the reaction [IL1B protein results in increased expression of CXCL8 protein]] (PMID 34697729)
- [Polyribonucleotides results in increased expression of MIR337 mRNA] inhibits the reaction [IL1B protein results in decreased expression of DUSP1 protein] (PMID 34697729)
- SKP2 protein promotes the reaction [[Polyribonucleotides results in increased expression of MIR337 mRNA] inhibits the reaction [IL1B protein results in decreased expression of DUSP1 protein]] (PMID 34697729)
- [Polyribonucleotides results in decreased expression of MIR17 mRNA] inhibits the reaction [Dexamethasone results in decreased expression of FOXL2 mRNA] (PMID 34537908)
- [Polyribonucleotides results in decreased expression of MIR17 mRNA] inhibits the reaction [Dexamethasone results in decreased expression of FOXL2 protein] (PMID 34537908)
- [Polyribonucleotides results in decreased expression of MIR17 mRNA] which results in increased expression of FOXL2 mRNA (PMID 34537908)
- [Polyribonucleotides results in decreased expression of MIR17 mRNA] which results in increased expression of FOXL2 protein (PMID 34537908)
- [Polyribonucleotides analog results in decreased expression of MIR200A mRNA] which results in increased expression of GPR137B-PS mRNA (PMID 33069761)
- [Polyribonucleotides analog results in increased expression of MIR200A mRNA] which results in decreased expression of GPR137B-PS mRNA (PMID 33069761)
- GREP1 mRNA binds to Polyribonucleotides (PMID 34652879)
- [GREP1 mRNA binds to Polyribonucleotides] inhibits the reaction [Polyribonucleotides results in increased activity of MIR708 mRNA] (PMID 34652879)
- [Polyribonucleotides results in increased activity of MIR708 mRNA] which binds to GREP1 mRNA (PMID 34652879)
- [Polyribonucleotides results in increased activity of MIR708 mRNA] which binds to HOXB3 3' UTR (PMID 34652879)
- [Polyribonucleotides results in increased activity of MIR708 mRNA] which results in decreased expression of HOXB3 mRNA (PMID 34652879)
- [Polyribonucleotides results in increased activity of MIR708 mRNA] which results in decreased expression of HOXB3 protein (PMID 34652879)
- [Polyribonucleotides results in increased expression of MIR337 mRNA] inhibits the reaction [IL1B protein results in decreased expression of MIR337 mRNA] (PMID 34697729)
- [Polyribonucleotides results in increased expression of MIR337 mRNA] inhibits the reaction [IL1B protein results in increased expression of IL6 protein] (PMID 34697729)
- [Polyribonucleotides results in increased expression of MIR337 mRNA] inhibits the reaction [IL1B protein results in increased expression of SKP2 mRNA] (PMID 34697729)
- [Polyribonucleotides results in increased expression of MIR337 mRNA] inhibits the reaction [IL1B protein results in increased expression of SKP2 protein] (PMID 34697729)
- [Polyribonucleotides results in increased expression of MIR337 mRNA] inhibits the reaction [IL1B protein results in increased expression of TNF protein] (PMID 34697729)
- SKP2 protein promotes the reaction [[Polyribonucleotides results in increased expression of MIR337 mRNA] inhibits the reaction [IL1B protein results in increased expression of IL6 protein]] (PMID 34697729)
- SKP2 protein promotes the reaction [[Polyribonucleotides results in increased expression of MIR337 mRNA] inhibits the reaction [IL1B protein results in increased expression of TNF protein]] (PMID 34697729)
- [Polyribonucleotides results in decreased expression of MIR21 mRNA] inhibits the reaction [Tobacco Smoke Pollution results in increased expression of MAP1LC3B protein modified form] (PMID 34524572)
- [Polyribonucleotides results in decreased expression of MIR21 mRNA] inhibits the reaction [Tobacco Smoke Pollution results in increased phosphorylation of MAPK1 protein] (PMID 34524572)
- [Polyribonucleotides results in decreased expression of MIR21 mRNA] inhibits the reaction [Tobacco Smoke Pollution results in increased phosphorylation of MAPK3 protein] (PMID 34524572)
- [Polyribonucleotides results in decreased expression of MIR17 mRNA] inhibits the reaction [Dexamethasone results in increased expression of MIR17 mRNA] (PMID 34537908)
- [Polyribonucleotides results in decreased expression of MIR21 mRNA] inhibits the reaction [Tobacco Smoke Pollution results in decreased expression of MTOR protein] (PMID 34524572)
- [Polyribonucleotides results in decreased expression of MIR21 mRNA] inhibits the reaction [Tobacco Smoke Pollution results in decreased expression of PTEN protein] (PMID 34524572)
- [Polyribonucleotides results in decreased expression of MIR21 mRNA] inhibits the reaction [Tobacco Smoke Pollution results in increased expression of MIR21 mRNA] (PMID 34524572)

Effects on cell and tissue processes:
- HOXB3 protein inhibits the reaction [[Polyribonucleotides results in increased activity of MIR708 mRNA] which results in increased negative regulation of cell population proliferation], in Cervix Uteri, Epithelial Cells, Cell Line, Tumor (PMID 34652879)
- [Polyribonucleotides results in increased activity of MIR708 mRNA] which results in increased negative regulation of cell population proliferation, in Cervix Uteri, Epithelial Cells, Cell Line, Tumor (PMID 34652879)
- [Polyribonucleotides results in increased expression of MIR337 mRNA] inhibits the reaction [IL1B protein results in increased negative regulation of fibroblast apoptotic process], in Synoviocytes, Cells, Cultured (PMID 34697729)
- SKP2 protein promotes the reaction [[Polyribonucleotides results in increased expression of MIR337 mRNA] inhibits the reaction [IL1B protein results in increased negative regulation of fibroblast apoptotic process]], in Synoviocytes, Cells, Cultured (PMID 34697729)
- [Polyribonucleotides results in decreased expression of MIR21 mRNA] inhibits the reaction [Tobacco Smoke Pollution results in increased positive regulation of apoptotic process], in A549 Cells (PMID 34524572)
- [Polyribonucleotides results in decreased expression of MIR21 mRNA] inhibits the reaction [Tobacco Smoke Pollution results in increased positive regulation of autophagy], in A549 Cells (PMID 34524572)
- [Polyribonucleotides results in increased expression of MIR337 mRNA] inhibits the reaction [IL1B protein results in increased positive regulation of fibroblast proliferation], in Synoviocytes, Cells, Cultured (PMID 34697729)
- SKP2 protein promotes the reaction [[Polyribonucleotides results in increased expression of MIR337 mRNA] inhibits the reaction [IL1B protein results in increased positive regulation of fibroblast proliferation]], in Synoviocytes, Cells, Cultured (PMID 34697729)
- [Polyribonucleotides results in increased expression of MIR337 mRNA] inhibits the reaction [IL1B protein results in increased positive regulation of p38MAPK cascade], in Synoviocytes, Cells, Cultured (PMID 34697729)
- SKP2 protein promotes the reaction [[Polyribonucleotides results in increased expression of MIR337 mRNA] inhibits the reaction [IL1B protein results in increased positive regulation of p38MAPK cascade]], in Synoviocytes, Cells, Cultured (PMID 34697729)
- Polyribonucleotides results in increased positive regulation of siRNA production, in HEK293 Cells (PMID 30404558)
- [Polyribonucleotides results in increased positive regulation of siRNA production] inhibits the reaction [sodium arsenite results in increased stress granule assembly], in HEK293 Cells (PMID 30404558)
- [Polyribonucleotides results in increased positive regulation of siRNA production] inhibits the reaction [[sodium arsenite results in increased stress granule assembly] which affects the localization of EIF3B protein], in HEK293 Cells (PMID 30404558)
- [Polyribonucleotides results in increased positive regulation of siRNA production] inhibits the reaction [[sodium arsenite results in increased stress granule assembly] which affects the localization of ELAVL1 protein], in HEK293 Cells (PMID 30404558)
